MNXR171517: reaction in the MetaNetX namespace

Reaction: an N(7)-methylguanosine in miRNA + S-adenosyl-L-homocysteine = a guanosine in miRNA + S-adenosyl-L-methionine
Not balanced or not checked.

The same reaction in each source database:
- Rhea 60512: a guanosine in miRNA + S-adenosyl-L-methionine = an N(7)-methylguanosine in miRNA + S-adenosyl-L-homocysteine
